Polyprenyl-mannose (cpd16973) in ModelSEED biochemistry

formula C11H20O12P2, charge -2, mass 406.0

Formed in:
- GDP-mannose + DMAPP <=> GDP + Polyprenyl-mannose (rxn13530)
- H+ + Trehalose 6-phosphate + alpha-meroacyl-1-mycolate-ppm <=> alpha1-trehalose-monomyclolate-phosphate + Polyprenyl-mannose (rxn13554)
- H+ + Trehalose 6-phosphate + cis-cyclopropane-methoxy-meroacid-1-mycolate-ppm <=> cis-methoxy1-trehalose-monomyclolate-phosphate + Polyprenyl-mannose (rxn13555)
- H+ + Trehalose 6-phosphate + trans-cyclopropane-methoxy-meroacid-1-mycolate-ppm <=> Polyprenyl-mannose + trans-methoxy-1-trehalose-monomyclolate-phosphate (rxn13556)
- H+ + Trehalose 6-phosphate + cis-cyclopropane-keto-meroacid-1-mycolate-ppm <=> cis-keto1-trehalose-monomyclolate-phosphate + Polyprenyl-mannose (rxn13557)
- H+ + Trehalose 6-phosphate + trans-cyclopropane-keto-meroacid-1-mycolate-ppm <=> Polyprenyl-mannose + trans-keto-1-trehalose-monomyclolate-phosphate (rxn13558)
Consumed in:
- H+ + alpha-meroacyl-1-mycolate + Polyprenyl-mannose <=> H2O + alpha-meroacyl-1-mycolate-ppm (rxn13520)
- H+ + keto-meroacid-3-mycolate + Polyprenyl-mannose <=> H2O + keto-meroacid-3-mycolate-ppm (rxn13521)
- H+ + alpha-meroacyl-3-mycolate + Polyprenyl-mannose <=> H2O + alpha-meroacyl-3-mycolate-ppm (rxn13522)
- H+ + cis-cyclopropane-methoxy-meroacid-1-mycolate + Polyprenyl-mannose <=> H2O + cis-cyclopropane-methoxy-meroacid-1-mycolate-ppm (rxn13523)
- H+ + Polyprenyl-mannose + trans-cyclopropane-methoxy-meroacid-1-mycolate <=> H2O + trans-cyclopropane-methoxy-meroacid-1-mycolate-ppm (rxn13524)
- H+ + methoxy-meroacid-2-mycolate + Polyprenyl-mannose <=> H2O + methoxy-meroacid-2-mycolate-ppm (rxn13525)
- H+ + methoxy-meroacid-3-mycolate + Polyprenyl-mannose <=> H2O + methoxy-meroacid-3-mycolate-ppm (rxn13526)
- H+ + cis-cyclopropane-keto-meroacid-1-mycolate + Polyprenyl-mannose <=> H2O + cis-cyclopropane-keto-meroacid-1-mycolate-ppm (rxn13527)
- H+ + Polyprenyl-mannose + trans-cyclopropane-keto-meroacid-1-mycolate <=> H2O + trans-cyclopropane-keto-meroacid-1-mycolate-ppm (rxn13528)
- H+ + keto-meroacid-2-mycolate + Polyprenyl-mannose <=> H2O + keto-meroacid-2-mycolate-ppm (rxn13529)